MNXR171361: reaction in the MetaNetX namespace

Reaction: H(+) + D-maltotrionate = D-maltotriono-1,5-lactone + H2O
Mass and charge balanced.
Compounds:
- H(+) (MNXM1; mnx:PROTON), H, charge 1, SMILES [H+]
- D-maltotrionate (MNXM747021; chebi:143189), C18H31O17, charge -1, SMILES O=C([O-])[C@H](O)[C@@H](O)[C@H](O[C@H]1O[C@H](CO)[C@@H](O[C@H]2O[C@H](CO)[C@@H](O)[C@H](O)[C@H]2O)[C@H](O)[C@H]1O)[C@H](O)CO
- D-maltotriono-1,5-lactone (MNXM747016; chebi:143184), C18H30O16, charge 0, SMILES O=C1O[C@H](CO)[C@@H](O[C@H]2O[C@H](CO)[C@@H](O[C@H]3O[C@H](CO)[C@@H](O)[C@H](O)[C@H]3O)[C@H](O)[C@H]2O)[C@H](O)[C@H]1O
- H2O (WATER; mnx:WATER), H2O, charge 0, SMILES [H]O[H]

The same reaction in each source database:
- Rhea 59708: D-maltotriono-1,5-lactone + H2O = D-maltotrionate + H(+)
